A compound

Properties
- Formula: C8H8O2
- Exact mass: 136.0524
- Mol weight: 136.15

Reactions
- Phenol + Acetate <=> this compound + H2O (R01241, EC 3.1.1.2)

The compound described above: Phenyl acetate
KEGG compound C00548
Also called: Acetylphenol; Acetic acid,phenyl ester

Comment
- Phenyl acetate (generic)

Cross-references
- CAS: 122-79-2
- PubChem: 3829
- ChEBI: 8082
- PDB-CCD: QY9[PDBj]
- J-GLOBAL: J32.787E
